One subsystem of Thomas2014 - The effect of aspirin resistance on platelet metabolism (constraint-based modelling) (BioModels MODEL1401290000), a genome-scale metabolic model of an unnamed organism: 14 reactions and 6 genes.

- 10-formyltetrahydrofolate-[Glu](6) cytosol + ATP cytosol + L-Glutamate cytosol -> 10-formyltetrahydrofolate-[Glu](7) cytosol + ADP cytosol + Phosphate cytosol + H+ cytosol in the cytosol. folylpolyglutamate synthetase (10fthf), encoded by 2356.
- H2O cytosol + 5,10-Methenyltetrahydrofolate cytosol <-> 10-Formyltetrahydrofolate cytosol + H+ cytosol in the cytosol. methenyltetrahydrofolate cyclohydrolase (EC 1.5.1.15, 3.5.4.9), encoded by 4522.
- 5,10-Methylenetetrahydrofolate cytosol + Nicotinamide adenine dinucleotide phosphate - reduced cytosol + 2 H+ cytosol -> 5-Methyltetrahydrofolate cytosol + Nicotinamide adenine dinucleotide phosphate cytosol in the cytosol. 5,10-methylenetetrahydrofolatereductase (NADPH) (EC 1.5.1.20), encoded by 4524.
- Formate cytosol + ATP cytosol + 5,6,7,8-Tetrahydrofolate cytosol -> Phosphate cytosol + 10-Formyltetrahydrofolate cytosol + ADP cytosol in the cytosol. formate-tetrahydrofolate ligase, encoded by 4522.
- 10-formyltetrahydrofolate-[Glu](7) lysosome + H2O lysosome -> 10-formyltetrahydrofolate-[Glu](6) lysosome + L-Glutamate lysosome in the lysosome. Gamma-glutamyl hydrolase (10FTHF7GLU), lysosomal, encoded by 8836.
- H2O lysosome + 10-formyltetrahydrofolate-[Glu](6) lysosome -> L-Glutamate lysosome + 10-formyltetrahydrofolate-[Glu](5) lysosome in the lysosome. Gamma-glutamyl hydrolase (10FTHF6GLU), lysosomal, encoded by 8836.
- 4 H2O lysosome + 10-formyltetrahydrofolate-[Glu](5) lysosome -> 10-Formyltetrahydrofolate lysosome + 4 L-Glutamate lysosome in the lysosome. Gamma-glutamyl hydrolase (10FTHF5GLU), lysosomal, encoded by 8836.
- 5,10-Methylenetetrahydrofolate cytosol + Nicotinamide adenine dinucleotide phosphate cytosol <-> Nicotinamide adenine dinucleotide phosphate - reduced cytosol + 5,10-Methenyltetrahydrofolate cytosol in the cytosol. methylenetetrahydrofolate dehydrogenase (NADP) (EC 1.5.1.5), encoded by 4522.
- Nicotinamide adenine dinucleotide mitochondria + 5,10-Methylenetetrahydrofolate mitochondria <-> Nicotinamide adenine dinucleotide - reduced mitochondria + 5,10-Methenyltetrahydrofolate mitochondria in the mitochondrion. methylenetetrahydrofolate dehydrogenase (NAD), mitochondrial (EC 1.5.1.15), encoded by 10797.
- H2O mitochondria + 5,10-Methenyltetrahydrofolate mitochondria <-> 10-Formyltetrahydrofolate mitochondria + H+ mitochondria in the mitochondrion. methenyltetrahydrifikate cyclohydrolase, mitochondrial (EC 1.5.1.15, 3.5.4.9), encoded by 10797 or 25902.
- 10-Formyltetrahydrofolate mitochondria + 4 ATP mitochondria + 4 L-Glutamate mitochondria -> 4 H+ mitochondria + 4 Phosphate mitochondria + 10-formyltetrahydrofolate-[Glu](5) mitochondria + 4 ADP mitochondria in the mitochondrion. folylpolyglutamate synthetase (10fthf), mitochondrial, encoded by 2356.
- ATP mitochondria + 10-formyltetrahydrofolate-[Glu](5) mitochondria + L-Glutamate mitochondria -> H+ mitochondria + Phosphate mitochondria + ADP mitochondria + 10-formyltetrahydrofolate-[Glu](6) mitochondria in the mitochondrion. folylpolyglutamate synthetase (10fthf), mitochondrial, encoded by 2356.
- 10-formyltetrahydrofolate-[Glu](6) mitochondria + ATP mitochondria + L-Glutamate mitochondria -> Phosphate mitochondria + 10-formyltetrahydrofolate-[Glu](7) mitochondria + ADP mitochondria + H+ mitochondria in the mitochondrion. folylpolyglutamate synthetase (10fthf), mitochondrial, encoded by 2356.
- 5,10-Methylenetetrahydrofolate mitochondria + Nicotinamide adenine dinucleotide phosphate mitochondria <-> Nicotinamide adenine dinucleotide phosphate - reduced mitochondria + 5,10-Methenyltetrahydrofolate mitochondria in the mitochondrion. methylenetetrahydrofolate dehydrogenase (NADP), mitochondrial (EC 1.5.1.5), encoded by 10797 or 25902.

Subsystem: Folate Metabolism